HOXA5
Organism: Homo sapiens
Identifier: P20719
Protein name: Homeobox protein Hox-A5

Regulation collected from pathway and interaction resources:
Signalling regulators without a cited paper, each activates HOXA5: PGR [Wang]
BCOR (BCL-6 corepressor) represses transcription of HOXA5 [SIGNOR; PMID 26847029]
FOXO1 (Forkhead box protein O1) induces transcription of HOXA5 [TFactS; PMID 16100571]
FOXO3 (Forkhead box protein O3) induces transcription of HOXA5 [TFactS; PMID 16100571]
KDM6A (Lysine-specific demethylase 6A) induces transcription of HOXA5 [SIGNOR; PMID 24561908]
NOTCH1 (Neurogenic locus notch homolog protein 1) induces transcription of HOXA5 [SIGNOR; PMID 16990763]
RARB (Retinoic acid receptor beta) represses transcription of HOXA5 [GEREDB, HTRI, HTRIdb, DoRothEA confidence D; PMID 17804711]
Transcription factors without a cited paper, each induces transcription of HOXA5: HOXA5 [TFactS]
hsa-miR-130a targets the mRNA of HOXA5 [miRTarBase, miRecords; PMID 17957028]
hsa-miR-196a-5p targets the mRNA of HOXA5 [miRTarBase; PMID 22876840]
hsa-miR-19a targets the mRNA of HOXA5 [miRTarBase; PMID 14697198]
hsa-miR-891a-5p targets the mRNA of HOXA5 [miRTarBase; PMID 33986868]
HOTAIR acts on HOXA5 [ncRDeathDB; PMID 24103700]
Binding partners, no direction known: FOXA2 [BioGRID, HINT, HPRD; PMID 12163409, 12642491]; FOXO1 [HPRD, SPIKE; PMID 12163409]; TWIST1 [HPRD, Lit-BM-17, SPIKE; PMID 15545268]

Intercellular roles and location: intracellular